Galactose metabolism in Mycolicibacterium smegmatis (strain ATCC 700084 / mc(2)155) (Mycobacterium smegmatis)

Class: Carbohydrate metabolism

Member: UDP-glucose 4-epimerase, gene MSMEG_6142, UniProt A0R5C5, EC 5.1.3.2
  UDP-alpha-D-glucose = UDP-alpha-D-galactose [RHEA:22168]
  Cofactors: NAD(+)
  Function: Involved in the metabolism of galactose. Catalyzes the conversion of UDP-galactose (UDP-Gal) to UDP-glucose (UDP-Glc) through a mechanism involving the transient reduction of NAD.
